Reaction: 2,5-diamino-6-ribosylamino-4(3H)pyrimidinone 5'-triphosphate (MNXM1102965) + H(+) (MNXM1) + formate (MNXM39) = Formamidopyrimidine nucleoside triphosphate (MNXM1103590) + H2O (WATER)
Mass and charge balanced.
Compounds:
- 2,5-diamino-6-ribosylamino-4(3H)pyrimidinone 5'-triphosphate (MNXM1102965; chebi:929), C9H18N5O14P3, charge 0, SMILES NC1=NC(N[C@@H]2O[C@H](COP(=O)(O)OP(=O)(O)OP(=O)(O)O)[C@@H](O)[C@H]2O)=C(N)C(=O)N1
- H(+) (MNXM1; mnx:PROTON), H, charge 1, SMILES [H+]
- formate (MNXM39; chebi:15740), CHO2, charge -1, SMILES [H]C(=O)[O-]
- Formamidopyrimidine nucleoside triphosphate (MNXM1103590; keggC:C05922), C10H18N5O15P3, charge 0, SMILES NC1=NC(N[C@@H]2O[C@H](COP(=O)(O)OP(=O)(O)OP(=O)(O)O)[C@@H](O)[C@H]2O)=C(NC=O)C(=O)N1
- H2O (WATER; mnx:WATER), H2O, charge 0, SMILES [H]O[H]

The same reaction in each source database:
- BiGG: Formate + 5 H+ + 2,5-Diaminopyrimidine nucleoside triphosphate = H2O H2O + Formamidopyrimidine nucleoside triphosphate
- KEGG: Formamidopyrimidine nucleoside triphosphate + H2O <=> 2,5-Diaminopyrimidine nucleoside triphosphate + Formate
- ModelSEED: H2O + Formamidopyrimidine nucleoside triphosphate = Formate + H+ + 2,5-Diaminopyrimidine nucleoside triphosphate
- VMH: Water + Formamidopyrimidine nucleoside triphosphate => h + Formate + 2,5-Diaminopyrimidine nucleoside triphosphate

Names: Formamidopyrimidine nucleoside triphosphate 7,8-8,9-dihydrolase Folate biosynthesis; formamidopyrimidine nucleoside triphosphate amidohydrolase; Formamidopyrimidine nucleoside triphosphate 7,8-8,9-dihydrolase; R05046; GTP cyclohydrolase I
EC numbers: 3.5.4.16 (GTP cyclohydrolase I)
Source identifiers: BiGG r0775, KEGG R05046, ModelSEED rxn03419, VMH r0775, VMH r0776
MetaNetX MNXR189541
